Reaction: baccharis oxide = (S)-2,3-epoxysqualene
Mass and charge balanced.

The same reaction in each source database:
- KEGG: (S)-2,3-Epoxysqualene <=> Baccharis oxide
- Rhea: (S)-2,3-epoxysqualene = baccharis oxide
- ModelSEED: Squalene 2,3-oxide = Baccharis oxide

Names: (3S)-2,3-epoxy-2,3-dihydrosqualene mutase (cyclizing, baccharis-oxide-forming); R09911; baccharis oxide synthase
EC numbers: 5.4.99.51 (baccharis oxide synthase)
Source identifiers: KEGG R09911, Rhea 31867, ModelSEED rxn16749
MetaNetX MNXR150681
